Compound: Anantine
KEGG compound C10568

[Properties]
* Formula: C15H15N3O
* Exact mass: 253.1215
* Mol weight: 253.30

[Cross-references]
* CAS: 50656-82-1
* PubChem: 12751
* ChEBI: 2701
* KNApSAcK: C00002313
* NIKKAJI: J10.226A
